ZXDA (Homo sapiens): relations recorded in Comparative Toxicogenomics Database
Pathway Commons computed the links between genes from records about chemicals. Many just mean that two genes share a chemical or a treatment in the cited papers.

ZXDA is affected by CGP 52608 [PMID 28238834]; N(alpha)-methyl-L-tryptophan [PMID 31054353]; aflatoxin B1 [PMID 30157460]; amiodarone [PMID 19774075]; benzo[a]pyrene [PMID 27901495, 30157460]; bisphenol A [PMID 26063408, 33670352]; cadmium atom [PMID 24376830]; cyclosporin A [PMID 20106945]; methotrexate [PMID 24449571]; methylisothiazolinone [PMID 31629900]; paracetamol [PMID 22230336, 26690555]; sodium arsenite [PMID 34032870]; sunitinib [PMID 31533062]; urethane [PMID 28818685]; valproic acid [PMID 29154799].
ZXDA is in a complex with RORA.